H2-T24: innate immunity interactions
Curated in InnateDB. Organism: Mus musculus.

H2-T24 interacts with Irf8 (physical association; H2-T24 dna). chromatin immunoprecipitation array, macrophage, ascites, PMID 21731497